A human gene variant entry

Variations
* mutations; OmimVar: 120575

Networks
* Complement cascade (nt06513)

Diseases
* Classic complement pathway component defects (H00102)

The variant described above: C1QC mutation
KEGG variant 714v1, Homo sapiens
Type: Loss of function
Gene: C1QC  complement C1q C chain

References
* Slingsby JH et al. Homozygous hereditary C1q deficiency and systemic lupus erythematosus. A new family and the molecular basis of C1q deficiency in three families. Arthritis Rheum 39:663-70 (1996) PMID:8630118
